Organism: Homo sapiens
Source: DisGeNet, disease

Members (2):
ANPEP, MPDZ

Category: ACUTE ALCOHOL WITHDRAWAL